Pathway figure: Neurotrophin signaling pathway and genes involved in the significant gene links (marked in red box)
Paper: DynSig: Modelling Dynamic Signaling Alterations along Gene Pathways for Identifying Differential Pathways. Ming Shi, et al. Genes (Basel). 2018 Jul;9(7):323. PMC6071020, Figure 5
Automatic matches of the figure's words to Homo sapiens gene names (unchecked): CRK, FRS2, BDNF, SHE, BAD, SI, TRAF6, BAX, RHO, RAC1
